Relations of Homo sapiens PPIC in Comparative Toxicogenomics Database, through Pathway Commons
This database curates links between chemicals and genes. Its gene-to-gene pairs are inferred by rule, often only because both genes are linked to the same chemical, so the cited papers may not show a direct effect.

PPIC has its expression controlled by INS [PMID 28628672]; NOG [PMID 27188386].
PPIC is affected by 2,3,7,8-tetrachlorodibenzodioxine [PMID 20106945, 33387578]; 2-methylcholine [PMID 21179406]; 3-isobutyl-1-methyl-7H-xanthine [PMID 28628672]; 4,4'-sulfonyldiphenol [PMID 28628672]; 5-aza-2'-deoxycytidine [PMID 16367923, 23300844]; N(alpha)-methyl-L-tryptophan [PMID 31054353]; Vitamin E [PMID 19244175]; aflatoxin B1 [PMID 27153756]; all-trans-retinoic acid [PMID 21934132, 23724009]; atrazine [PMID 22378314]; belinostat [PMID 26272509, 27188386]; bis(2-ethylhexyl) phthalate [PMID 31163220]; bisphenol A [PMID 28628672]; bisphenol F [PMID 28628672]; calcitriol [PMID 21592394]; cisplatin [PMID 23300844]; cobalt dichloride [PMID 19320972, 19376846]; copper(II) sulfate [PMID 19549813]; cytarabine [PMID 21198554]; dexamethasone [PMID 28628672]; dicrotophos [PMID 28302478]; dorsomorphin [PMID 27188386]; doxorubicin [PMID 29803840]; entinostat [PMID 26272509, 27188386]; indometacin [PMID 28628672].
PPIC is affected by isobutanol [PMID 29432896]; ivermectin [PMID 32959892]; lead(0) [PMID 31636367]; menadione [PMID 20044591]; mercury dibromide [PMID 26272509, 27188386]; panobinostat [PMID 26272509, 27188386]; paracetamol [PMID 26690555]; phenobarbital [PMID 19159669]; phenylmercury acetate [PMID 26272509, 27188386]; prothioconazole [PMID 35048155]; sodium arsenite [PMID 34032870]; temozolomide [PMID 31758290]; testosterone [PMID 21592394]; thapsigargin [PMID 22378314]; trichostatin A [PMID 24935251, 26272509, 27188386]; tunicamycin [PMID 22378314]; valproic acid [PMID 19101580, 23179753, 23527032, 24383497, 24935251, 26272509 and 3 more].